MUC3A: pathway-derived functional interactions
Reactome functional interaction network. Organism: Homo sapiens.

MUC3A is acted on by [catalysis] A4GNT, B3GNT2, B3GNT3, B3GNT4, B3GNT5, B3GNT6, B3GNT7, B3GNT8, B4GALT5, C1GALT1, C1GALT1C1, CHST4, GALNT1, GALNT10, GALNT11, GALNT12, GALNT13, GALNT14, GALNT15, GALNT2, GALNT3, GALNT4, GALNT5, GALNT6, GALNT7, GALNT8, GALNT9, GCNT1, GCNT3, GCNT4, ST3GAL1, ST3GAL2, ST3GAL3, ST3GAL4, ST6GAL1, ST6GALNAC2, ST6GALNAC4.
MUC3A is functionally linked, without direction, to [same complex, shared input] CLEC10A.